# Lycofawcine
KEGG compound C09878

[Properties]
- Formula: C18H29NO4
- Exact mass: 323.2097
- Mol weight: 323.43

[Cross-references]
- CAS: 3175-90-4
- PubChem: 12064
- KNApSAcK: C00001945
- NIKKAJI: J130.671E
